MNXR132602: reaction in the MetaNetX namespace

Reaction: Enzyme-ligand complex = Ferredoxin-NADP(H) reductase + adenosine 2'-phosphate
Not balanced or not checked.
Compounds:
- Enzyme-ligand complex (MNXM162296; sabiorkM:29030)
- Ferredoxin-NADP(H) reductase (MNXM162836; sabiorkM:29151)
- adenosine 2'-phosphate (MNXM739538; chebi:77740), C10H12N5O7P, charge -2, SMILES NC1=C2N=CN([C@@H]3O[C@H](CO)[C@@H](O)[C@H]3OP(=O)([O-])[O-])C2=NC=N1

The same reaction in each source database:
- SABIO-RK 14074: Adenosine 2'-phosphate + Ferredoxin-NADP(H) reductase = Enzyme-ligand complex
